MNXR132162: reaction in the MetaNetX namespace

Reaction: Enzyme-ligand complex (MNXM162296) = Glutamine synthetase (MNXM164809) + L-glutamine (MNXM37)
Not balanced or not checked.
Compounds:
- Enzyme-ligand complex (MNXM162296; sabiorkM:29030)
- Glutamine synthetase (MNXM164809; sabiorkM:29031)
- L-glutamine (MNXM37; chebi:58359), C5H10N2O3, charge 0, SMILES NC(=O)CC[C@H]([NH3+])C(=O)[O-]

The same reaction in each source database:
- SABIO-RK 13597: L-Glutamine + Glutamine synthetase = Enzyme-ligand complex
